# Src (SRC proto-oncogene, non-receptor tyrosine kinase)

Organism: Rattus norvegicus
Source: PhosphoSitePlus regulatory sites

Modified sites with a known effect (3):
- S17 phosphorylation: DASQRRRsLEPAENV | function: enzymatic activity, induced | process: cell growth, altered | PMID 15546918
- Y419 phosphorylation: RLIEDNEyTARQGAK | domain PK_Tyr_Ser-Thr | function: activity, induced; molecular association, regulation; phosphorylation; enzymatic activity, induced | process: translation, altered; cell growth, induced; cytoskeletal reorganization; cell adhesion, altered; signaling pathway regulation | protein binding: ITGB3 (induced); ILK (induced); caveolin-1 (induced) | note: induces ERK signaling | PMID 14630916; 18252715; 18559349; 20676131; 21445358; 24611720; 25371038; 25672415; 34194565; 34830154; 36034878
- Y530 phosphorylation: FTSTEPQyQPGENL_ | function: molecular association, regulation; enzymatic activity, inhibited | process: cell adhesion, altered | protein binding: PTPRA (induced) | PMID 15735685; 36034878

Protein type: EC 2.7.10.2; KINASE; Kinase, protein; Oncoprotein; Protein kinase, TK; Protein kinase, tyrosine (non-receptor)
UniProt: Q9WUD9
